tmem59l (ZFIN:ZDB-GENE-040426-2651)
Organism: Danio rerio
Type: Gene Ontology causal activity model

Annotated activities:
- tmem59l acts causally upstream of or within axon extension [mutant phenotype: PMID 24513284]
- tmem59l has no recorded molecular function [no data found: GO_REF:0000015]